MNXR147159: N-acetylneuraminate monooxygenase

Reaction: CMP-N-acetyl-beta-neuraminate (MNXM1103953) + 2 a reduced b-type cytochrome (MNXM726611) + O2 (MNXM735438) = CMP-N-glycoloyl-beta-neuraminate (MNXM1104124) + 2 an oxidized b-type cytochrome (MNXM726594) + H2O (WATER)
Not balanced or not checked.
EC numbers: 1.14.18.2 (CMP-N-acetylneuraminate monooxygenase)

The same reaction in each source database:
- MetaCyc 1.14.18.2-RXN (N-acetylneuraminate monooxygenase): CMP-N-acetyl-beta-neuraminate + 2 a ferrocytochrome b5 + dioxygen + 2 H+ => CMP-N-glycoloyl-beta-neuraminate + 2 a ferricytochrome b5 + H2O
